Mannans
Homo sapiens, Comparative Toxicogenomics Database, MeSH D008351

Mannans results in increased expression of protein:
- PTGS2 (PMID 15944324)
